Scn11a (MGI:MGI:1345149)
GO-CAM causal activity model. Organism: Mus musculus.

Annotated activities:
- Scn11a acts causally upstream of or within sodium ion transport (occurs in neuron) [PMID 16029194]
- Scn11a has protein binding; input Fgf12 [PMID 11376006]
- Scn11a has voltage-gated sodium channel activity [PMID 16029194]
Other statements:
- Scn11a (located in C-fiber (part of neuron)) [PMID 16029194]
- Scn11a (located in axon (part of neuron)) [PMID 16029194]
- Scn11a (located in plasma membrane) [PMID 16029194]